SBML model, repository wikipathways/sr24-curation: Disorders of fructose metabolism
Converted automatically from a diagram. The converter did not recognize some arrows, so a reaction below may stand for an inhibition or another kind of link.

Fructose is converted into fructose-1-phosphate, this reaction is facilitated by fructokinase (also called ketohexokinase)(encoded by KHK). Connected to this reaction is the metabolic disease "essential fructosuria" which causes a deficiency in fructokinase. After this fructose-1-phosphate is converted into glyceraldehyde and dihydroxyacetone-phosphate, this is facilitated by aldolase B (encoded by ALDOB). connected to this reaction is the metabolic disease "hereditary fructose intolerance", which is the result of the absence of aldolase B. The glyceraldehyde produced from this reaction will be converted into D-glycerate through the activity of Aldehyde dehydrogenase 1 family, member A1 or ALDH1A1 (encoded by the ALDH1A1 gene). The D-glycerate will be converted (according to the book) into 2-Phosphoglyceric acid through the activity of Glycerate kinase (encoded by GLYCTK), connected to this reaction is the metabolic disease "glycerate kinase deficiency" which results in the accumulation of D-glycerate. The resulting 2-phosphoglyceric acid then goes through a series of reactions resulting in pyruvate.
Another entry into this pathway is through the conversion of glucose-6-phosphate into fructose-6-phosphate through glucose-6-phosphate isomerase (encoded by GPI). The fructose-6-phosphate can be converted into fructose-1,6-biphosphate through phosphofructokinase (encoded by PFKL). Fructose-1,6-biphosphate can be converted into fructose-6-phosphate by fructose-1,6-biphosphatase, connected to this reaction is the metabolic disease "Fructose-1,6-biphosphatase deficiency". When going further, the fructose-1,6-biphosphate is converted into dihydroxyacetone-phosphate and glyceraldehyde-3-phosphate through the activity of aldolase B, this reaction is also affected by hereditary fructose intolerance. The glyceraldehyde-3-phosphate is then eventually turned into pyruvate through a series of reactions. The dihydroxyacetone-phosphate resulting from the aldolase B involved reactions can be converted into glyceraldehyde-3-phosphate through the activity of triose-phosphate isomerase (encoded by TPI1). This pathway is based on the fructose metabolism pathway (Chapter 18, Figure 18.5) in the book Physicians Guide to the Diagnosis, Treatment, and Follow-Up of Inherited Metabolic Diseases (ed. 4) by Nenad Blau, Marinus Duran, K Michael Gibson, Carlo Dionisi.(ISBN 3642403360 (978-3642403361))
[ARROW:id87617ee3] Curved connections are not supported. [ARROW:idbbd3b96c] Curved connections are not supported. [CONVERSION:idac4df07f] Curved connections are not supported. [CATALYSIS:id1c1eeaa8] Invalid interaction type. [ARROW:id2f195c35] Invalid interaction type "ARROW" as an output from reaction. [ARROW:c4cc3] Invalid interaction type as an input to reaction. [ARROW:ide80a8887] Invalid interaction type "ARROW" as an output from reaction. [ARROW:id54f2a280] Invalid interaction type "ARROW" as an output from reaction. [ARROW:acd50] Invalid interaction type "ARROW" as an output from reaction. [ARROW:f068b] Invalid interaction type as an input to reaction. [ARROW:bfb7f] Invalid interaction type "ARROW" as an output from reaction. [ARROW:id44764f9a] Invalid interaction type "ARROW" as an output from reaction. [ARROW:ad099] Invalid interaction type as an input to reaction. [ARROW:cc91e] Invalid interaction type as an input to reaction. [ARROW:idae92a5ad] Invalid interaction type "ARROW" as an output from reaction. [ARROW:c4b66] Invalid interaction type "ARROW" as an output from reaction. [ARROW:e3fb7] Invalid interaction type as an input to reaction. [ARROW:cae9e] Invalid interaction type "ARROW" as an output from reaction. [ARROW:id9833c630] Invalid interaction type "ARROW" as an output from reaction. [ARROW:idc27c3689] Invalid interaction type "ARROW" as an output from reaction. [Label:ffa6b] Label cannot be part of reaction. Tranforming to Unknown [Label:bd5eb] Label cannot be part of reaction. Tranforming to Unknown [Label:b592e] Label cannot be part of reaction. Tranforming to Unknown [Label:b1b23] Label cannot be part of reaction. Tranforming to Unknown [Label:c3189] Label cannot be part of reaction. Tranforming to Unknown [Label:ef2de] Label cannot be part of reaction. Tranforming to Unknown [Label:f7775] Label cannot be part of reaction. Tranforming to Unknown [Label:b8b74] Label cannot be part of reaction. Tranforming to Unknown [Label:a09d4] Label cannot be part of reaction. Tranforming to Unknown [Label:f708f] Label cannot be part of reaction. Tranforming to Unknown [Label:d7103] Label cannot be part of reaction. Tranforming to Unknown [Label:e55be] Label cannot be part of reaction. Tranforming to Unknown [Label:a7fac] Label cannot be part of reaction. Tranforming to Unknown [Label:b262a] Label cannot be part of reaction. Tranforming to Unknown [Label:db4d3] Label cannot be part of reaction. Tranforming to Unknown [Label:b9270] Label cannot be part of reaction. Tranforming to Unknown [Label:b7faa] Label cannot be part of reaction. Tranforming to Unknown [Label:b83c3] Label cannot be part of reaction. Tranforming to Unknown [Label:a6339] Label cannot be part of reaction. Tranforming to Unknown [Label:aaf8e] Label cannot be part of reaction. Tranforming to Unknown [Label:f3427] Label cannot be part of reaction. Tranforming to Unknown [Label:e6b46] Label cannot be part of reaction. Tranforming to Unknown [Label:a96b3] Label cannot be part of reaction. Tranforming to Unknown [BiopaxReference:dcf] Publication type is not supported. [UnknownPositiveInfluenceReaction:id7072e443] Reacion was marked as reversible but it cannot be reversible [UnknownPositiveInfluenceReaction:id1dc71238] Reaction should contain only one reactant and one product. [UnknownPositiveInfluenceReaction:a7d66] Reaction should contain only one reactant and one product. [UnknownPositiveInfluenceReaction:id3a7d5881] Reaction should contain only one reactant and one product. [UnknownPositiveInfluenceReaction:id131d5722] Reaction should contain only one reactant and one product. [BiopaxReference:a4f] Publication type is not supported.

Compartments: comp_0 (size 1); In erythrocytes and saliva (size 1); default (size 1)

Species
- species_0 [In erythrocytes and saliva]: initial 0
- PFKL [In erythrocytes and saliva]: symbol species_1; initial 0; Ensembl ENSG00000141959
- Triosephosphate isomerase
deficiency [In erythrocytes and saliva]: symbol species_2; initial 0; OMIM:615512. Characterized by congenital hemolytic anemia, and progressive neuromuscular dysfunction. Additional signs can be dystonic posturing and/or spasticity.
- TPI1 [In erythrocytes and saliva]: symbol species_3; initial 0; Ensembl ENSG00000111669
- HK1 [In erythrocytes and saliva]: symbol species_4; initial 0; Ensembl ENSG00000156515
- conversion [default]: symbol species_5; initial 0
- Sorbitol [default]: symbol species_6; initial 0; CHEBI:30911
- Glc 6-P [comp_0]: symbol species_7; initial 0; CHEBI:4170
- Glucose [default]: symbol species_8; initial 0; CHEBI:17234
- Hexokinase deficiency [In erythrocytes and saliva]: symbol species_9; initial 0; OMIM:235700. Mutation results in nonspherocytic hemolytic anemia. The deficiency is only detected in erythrocytes.
- Dihydroxyacetone-P [In erythrocytes and saliva]: symbol species_10; initial 0; CHEBI:16108
- NEDVIBA [In erythrocytes and saliva]: symbol species_11; initial 0; OMIM:618547. Mutation results in global developmental delay, variable visual defects and variable structural brain abnormalities.
- Frc-6-P [In erythrocytes and saliva]: symbol species_12; initial 0; CHEBI:57634
- HMSNR [In erythrocytes and saliva]: symbol species_13; initial 0; OMIM:605285. Peripheral neuropathy characterized by onset of distal lower limb weakness and muscle atrophy resulting in walking difficulties.
- PGM1 [In erythrocytes and saliva]: symbol species_14; initial 0; Ensembl ENSG00000079739
- 2-P-Glycerate [In erythrocytes and saliva]: symbol species_15; initial 0; CHEBI:17835
- ALDOB [In erythrocytes and saliva]: symbol species_16; initial 0; Ensembl ENSG00000136872
- pyruvate [In erythrocytes and saliva]: symbol species_17; initial 0; CHEBI:15361
- Glucose [In erythrocytes and saliva]: symbol species_18; initial 0; CHEBI:17234
- Aldolase B
deficiency [In erythrocytes and saliva]: symbol species_19; initial 0; OMIM:229600
- Fructose-1,6-biphosphatase
deficiency [In erythrocytes and saliva]: symbol species_20; initial 0; OMIM:229700
- Glc-6-P [In erythrocytes and saliva]: symbol species_21; initial 0; CHEBI:58225
- Sorbitol [In erythrocytes and saliva]: symbol species_22; initial 0; CHEBI:30911
- SLC2A2 [In erythrocytes and saliva]: symbol species_23; initial 0; Ensembl ENSG00000163581
- GLYCTK [In erythrocytes and saliva]: symbol species_24; initial 0; Ensembl ENSG00000168237
- Glucose-6-phosphatase
deficiency [comp_0]: symbol species_25; initial 0; OMIM:614921
- Glucose phosphate isomerase
deficiency [In erythrocytes and saliva]: symbol species_26; initial 0; OMIM:613470. Mutation results in nonspherocytic hemolytic anemia. Resulted in a deficiency of erythrocyte and granulocyte enzyme activity.
- Glyceraldehyde [In erythrocytes and saliva]: symbol species_27; initial 0; CHEBI:17378
- Catalysis [default]: symbol species_28; initial 0
- Fructose [In erythrocytes and saliva]: symbol species_29; initial 0; CHEBI:28645
- Sucrose [default]: symbol species_30; initial 0; CHEBI:17992
- Fanconi-Bickel syndrome [default]: symbol species_31; initial 0; OMIM:227810
- SORD [In erythrocytes and saliva]: symbol species_32; initial 0; Ensembl ENSG00000140263
- Glycolosis and 
gluconeogenesis [In erythrocytes and saliva]: symbol species_33; initial 0
- KHK [In erythrocytes and saliva]: symbol species_34; initial 0; Ensembl ENSG00000138030
- GPI [comp_0]: symbol species_35; initial 0; Ensembl ENSG00000105220
- ALDH1A1 [In erythrocytes and saliva]: symbol species_36; initial 0; Ensembl ENSG00000165092
- Frc-1,6-P2 [In erythrocytes and saliva]: symbol species_37; initial 0; CHEBI:32966
- Retinitis pigmentosa 79 [In erythrocytes and saliva]: symbol species_38; initial 0; OMIM:617460. Mutation results in night blindness, patchy vision, potential loss of central vision, and a slow rate of vision loss,
- Ketohexokinase
deficiency [In erythrocytes and saliva]: symbol species_39; initial 0; OMIM:229800
- Phosphoglucomutase 1
deficiency [In erythrocytes and saliva]: symbol species_40; initial 0; OMIM:614921
- connection to
disease [default]: symbol species_41; initial 0
- Glycogen [default]: symbol species_42; initial 0; CHEBI:28087
- G6PC [comp_0]: symbol species_43; initial 0; Ensembl ENSG00000131482
- FBP1 [In erythrocytes and saliva]: symbol species_44; initial 0; Ensembl ENSG00000165140
- Frc-1-P [In erythrocytes and saliva]: symbol species_45; initial 0; CHEBI:138881
- Sorbitol dehydrogenase deficiency
with peripheral neuropathy [In erythrocytes and saliva]: symbol species_46; initial 0; OMIM:618912. Mutation results onset of distal muscle weakness, eventually resulting in difficulty walking. other symptoms include distal sensory impairment, upper limb tremor, and scoliosis.
- Glc [default]: symbol species_47; initial 0; CHEBI:17234
- Glyceraldehyde-3-P [In erythrocytes and saliva]: symbol species_48; initial 0; CHEBI:29052
- Intestinal glucose-galactose
malabsorption [default]: symbol species_49; initial 0; OMIM:606824
- D-glycerate [In erythrocytes and saliva]: symbol species_50; initial 0; CHEBI:16659
- alternative conversion or conversion
in alternative entry [default]: symbol species_51; initial 0
- Glycerate kinase
deficiency [In erythrocytes and saliva]: symbol species_52; initial 0; OMIM:220120
- Fructose [default]: symbol species_53; initial 0; CHEBI:28645
- Glc-1-P [In erythrocytes and saliva]: symbol species_54; initial 0; CHEBI:16077
- Glc [comp_0]: symbol species_55; initial 0; CHEBI:17234
- SLC5A1 [default]: symbol species_56; initial 0; Ensembl ENSG00000100170

Reactions
1. id786f82e3 (biochemical reaction): Frc-6-P [In erythrocytes and saliva] => Frc-1,6-P2 [In erythrocytes and saliva]
   catalyst: PFKL [In erythrocytes and saliva]
   rhea 16109
2. idf6ab9f7b (biochemical reaction): Fructose [In erythrocytes and saliva] => Frc-1-P [In erythrocytes and saliva] + Ketohexokinase
deficiency [In erythrocytes and saliva]
   catalyst: KHK [In erythrocytes and saliva]
   rhea 18145
3. a1e2d (catalysis): species_0 [In erythrocytes and saliva] => connection to
disease [default]
4. id92a3d684 (biochemical reaction): Fructose [default] => Fructose [In erythrocytes and saliva]
5. id1c1eeaa8: species_0 [In erythrocytes and saliva] => Catalysis [default]
6. id131d5722: Glucose [default] => Glucose [In erythrocytes and saliva] + Intestinal glucose-galactose
malabsorption [default] + Fanconi-Bickel syndrome [default]
   catalysts: SLC2A2 [In erythrocytes and saliva], SLC5A1 [default]
7. id3a7d5881: Fructose [In erythrocytes and saliva] => Frc-6-P [In erythrocytes and saliva]
   catalyst: HK1 [In erythrocytes and saliva]
   modifiers: NEDVIBA [In erythrocytes and saliva], HMSNR [In erythrocytes and saliva], Hexokinase deficiency [In erythrocytes and saliva], Retinitis pigmentosa 79 [In erythrocytes and saliva]
   rhea 16125
8. id7072e443 (catalysis): Glc-1-P [In erythrocytes and saliva] => Glycogen [default]
9. id4d2081f8 (biochemical reaction): Dihydroxyacetone-P [In erythrocytes and saliva] <=> Glyceraldehyde-3-P [In erythrocytes and saliva] + Triosephosphate isomerase
deficiency [In erythrocytes and saliva]
   catalyst: TPI1 [In erythrocytes and saliva]
   rhea 18585
10. idbf2ba389 (catalysis): Glucose [In erythrocytes and saliva] => Glc-1-P [In erythrocytes and saliva]
11. idcc243c76 (biochemical reaction): Frc-1-P [In erythrocytes and saliva] => Glyceraldehyde [In erythrocytes and saliva] + Aldolase B
deficiency [In erythrocytes and saliva] + Dihydroxyacetone-P [In erythrocytes and saliva]
   catalyst: ALDOB [In erythrocytes and saliva]
   rhea 30851
12. idb199c6df (catalysis): Glc [comp_0] => Glc [default]
13. id4ba3a08f (biochemical reaction): Sorbitol [In erythrocytes and saliva] => Fructose [In erythrocytes and saliva]
   catalyst: SORD [In erythrocytes and saliva]
   modifier: Sorbitol dehydrogenase deficiency
with peripheral neuropathy [In erythrocytes and saliva]
   Reactome R-HSA-5652195.5
14. idf6e74140 (catalysis): Glc-6-P [In erythrocytes and saliva] => Glc 6-P [comp_0]
15. idfaf3d965 (biochemical reaction): 2-P-Glycerate [In erythrocytes and saliva] => pyruvate [In erythrocytes and saliva]
16. idbbd3b96c (biochemical reaction): Glyceraldehyde-3-P [In erythrocytes and saliva] => Glycolosis and 
gluconeogenesis [In erythrocytes and saliva]
17. idafc10ffd (biochemical reaction): species_0 [In erythrocytes and saliva] => conversion [default]
18. id87617ee3 (biochemical reaction): Glycolosis and 
gluconeogenesis [In erythrocytes and saliva] => pyruvate [In erythrocytes and saliva]
19. id5abdedad (biochemical reaction): Frc-1,6-P2 [In erythrocytes and saliva] => Frc-6-P [In erythrocytes and saliva] + Fructose-1,6-biphosphatase
deficiency [In erythrocytes and saliva]
   catalyst: FBP1 [In erythrocytes and saliva]
   rhea 11064
20. idac4df07f (biochemical reaction): Glyceraldehyde [In erythrocytes and saliva] => D-glycerate [In erythrocytes and saliva]
   catalyst: ALDH1A1 [In erythrocytes and saliva]
   rhea 30783
21. id1c2fdf5d (catalysis): species_0 [In erythrocytes and saliva] => alternative conversion or conversion
in alternative entry [default]
22. ida5c81494 (biochemical reaction): Frc-1,6-P2 [In erythrocytes and saliva] => Dihydroxyacetone-P [In erythrocytes and saliva] + Aldolase B
deficiency [In erythrocytes and saliva] + Glyceraldehyde-3-P [In erythrocytes and saliva]
   catalyst: ALDOB [In erythrocytes and saliva]
   rhea 14729
23. a7d66: Glc 6-P [comp_0] => Glc [comp_0] + Glucose-6-phosphatase
deficiency [comp_0]
   catalyst: G6PC [comp_0]
   rhea 16689
24. idf836f01b (biochemical reaction): Frc-6-P [In erythrocytes and saliva] <=> Glc-6-P [In erythrocytes and saliva] + Glucose phosphate isomerase
deficiency [In erythrocytes and saliva]
   catalyst: GPI [comp_0]
   rhea 11816
25. idffaf00f0 (biochemical reaction): D-glycerate [In erythrocytes and saliva] => 2-P-Glycerate [In erythrocytes and saliva] + Glycerate kinase
deficiency [In erythrocytes and saliva]
   catalyst: GLYCTK [In erythrocytes and saliva]
   rhea 27378
   this is the reaction as it is in the referred book. This reaction should not be possible in humans according to databases. However, it is possible in E.coli K12 bacteria which are part of the human intestinal flora.
26. id96fafa42 (biochemical reaction): Sucrose [default] => Fructose [default] + Glucose [default]
   rhea 33796
27. id20c278e1 (biochemical reaction): Sorbitol [default] => Sorbitol [In erythrocytes and saliva]
28. id1dc71238: Glc-1-P [In erythrocytes and saliva] => Glc-6-P [In erythrocytes and saliva] + Phosphoglucomutase 1
deficiency [In erythrocytes and saliva]
   catalyst: PGM1 [In erythrocytes and saliva]
   rhea 23536